Prolyl hydroxylase inhibition leading to reproductive dysfunction via increased HIF1 heterodimer formation
Adverse outcome pathway 122, AOP-Wiki. Short name: Prolyl hydroxylase inhibition

Events in order:
1. Molecular initiating event: Inhibition, Prolyl hydroxylases [cellular level]
2. Key event: Increased, HIF-1 heterodimer [cellular level]
3. Key event: Decreased, Aromatase (Cyp19a1) mRNA [cellular level]
4. Key event: Reduction, 17beta-estradiol synthesis by ovarian granulosa cells [cellular level]
5. Key event: Reduction, Plasma 17beta-estradiol concentrations [organ level]
6. Key event: Reduction, Vitellogenin synthesis in liver [tissue level]
7. Key event: Reduction, Plasma vitellogenin concentrations [organ level]
8. Key event: Reduction, Vitellogenin accumulation into oocytes and oocyte growth/development [cellular level]
9. Adverse outcome: Reduction, Cumulative fecundity and spawning [individual level]
10. Adverse outcome: Decrease, Population growth rate [population level]

Causal links:
- Inhibition, Prolyl hydroxylases leads to Increased, HIF-1 heterodimer (adjacent, evidence high, quantitative understanding low)
- Increased, HIF-1 heterodimer leads to Decreased, Aromatase (Cyp19a1) mRNA (adjacent, evidence moderate, quantitative understanding low)
- Decreased, Aromatase (Cyp19a1) mRNA leads to Reduction, 17beta-estradiol synthesis by ovarian granulosa cells (adjacent, evidence high, quantitative understanding moderate)
- Reduction, 17beta-estradiol synthesis by ovarian granulosa cells leads to Reduction, Plasma 17beta-estradiol concentrations (adjacent, evidence high, quantitative understanding moderate)
- Reduction, Plasma 17beta-estradiol concentrations leads to Reduction, Vitellogenin synthesis in liver (adjacent, evidence high, quantitative understanding moderate)
- Reduction, Vitellogenin synthesis in liver leads to Reduction, Plasma vitellogenin concentrations (adjacent, evidence high, quantitative understanding high)
- Reduction, Plasma vitellogenin concentrations leads to Reduction, Vitellogenin accumulation into oocytes and oocyte growth/development (adjacent, evidence moderate)
- Reduction, Vitellogenin accumulation into oocytes and oocyte growth/development leads to Reduction, Cumulative fecundity and spawning (adjacent)
- Reduction, Cumulative fecundity and spawning leads to Decrease, Population growth rate (adjacent)

Taxa (evidence): Pimephales promelas
Life stages: Adult, reproductively mature
Sex: Female

Regulatory relevance (Reduction, Cumulative fecundity and spawning):
Cumulative fecundity is the most apical endpoint considered in the OECD 229 Fish Short Term Reproduction Assay. The OECD 229 assay serves as screening assay for endocrine disruption and associated reproductive impairment (OECD 2012). Fecundity is also an important apical endpoint in the Medaka Extended One Generation Reproduction Test (MEOGRT; OECD Test Guideline 240; OECD 2015).
A variety of fish life cycle tests also include cumulative fecundity as an endpoint (OECD 2008).

Regulatory relevance (Decrease, Population growth rate):
Maintenance of sustainable fish and wildlife populations (i.e., adequate to ensure long-term delivery of valued ecosystem services) is a widely accepted regulatory goal upon which risk assessments and risk management decisions are based.